Organism: Homo sapiens
Modification: phosphorylation

Substrates and sites (the sources may list a subunit or partner of the modifying enzyme):
- BAD: Ser75 [SIGNOR; PMID 10195903]; Ser99 [SIGNOR; PMID 10195903]
- DNM1L: Ser637 [SIGNOR; PMID 18838687]
- DNM2: Ser764 [SIGNOR; PMID 20496096]
- FLNA: Ser2152 [SIGNOR; PMID 16442073]
- KSR2: Ser198 [SIGNOR; PMID 19560418]; Thr290 [SIGNOR; PMID 19560418]; Ser313 [SIGNOR; PMID 19560418]
- NFATC2: Ser168 [SIGNOR; PMID 11030334]; Ser171 [SIGNOR; PMID 11030334]; Ser172 [SIGNOR; PMID 11030334]; Ser174 [SIGNOR; PMID 11030334]; Ser175 [SIGNOR; PMID 11030334]; Ser177 [SIGNOR; PMID 11030334]; Ser180 [SIGNOR; PMID 11030334]; Ser213 [SIGNOR; PMID 11030334]; Ser217 [SIGNOR; PMID 11030334]; Ser221 [SIGNOR; PMID 11030334]; Ser268 [SIGNOR; PMID 11030334]; Ser274 [SIGNOR; PMID 11030334]; Ser276 [SIGNOR; PMID 11030334]; Ser280 [SIGNOR; PMID 11030334]; Ser326 [SIGNOR; PMID 11030334]
- PPP1R1A: Ser67 [SIGNOR; PMID 11278334]

Enzyme: PPP3CC
Protein name: Serine/threonine-protein phosphatase 2B catalytic subunit gamma isoform